Target: RGS9BP
Organism: Homo sapiens
Identifier: Q6ZS82
Protein name: Regulator of G protein signaling 9-binding protein

Regulation collected from pathway and interaction resources:
1. Binding partners, no direction known: RGS9 [HPRD, Wang; PMID 12119397]

Intercellular roles and location: intracellular, receptor, transmembrane, transmembrane predicted